hsa-miR-377-3p
Homo sapiens, miRTarBase

Content: experimentally tested microRNA to target interactions; genes are those of the organism named

Repressed targets with strong evidence (14):
- CD274 (CD274 molecule): Luciferase reporter assay, Western blotting, Immunoprecipitaion (IP), qRT-PCR (site GUGACAGUGUUCUUUGUGUGAA); PMID 32550825
- DNMT1 (DNA methyltransferase 1): Luciferase reporter assay, qRT-PCR, Western blot; PMID 28277545
- E2F3 (E2F transcription factor 3): Luciferase reporter assay, Western blot; Luciferase reporter assay, Microarray, qRT-PCR, Western blot; PMID 27351135, 25889255
- EGFR (epidermal growth factor receptor): Luciferase reporter assay, qRT-PCR (site CUGCCACAUGCCAGCUGUGUGAC); PMID 34668101
- MAPK1 (mitogen-activated protein kinase 1): Luciferase reporter assay, qRT-PCR (site AUGAAAUUAUAUUUGCUGUGUGAC); PMID 34668101
- MMP16 (matrix metallopeptidase 16): Luciferase reporter assay, Western blotting (site GUCAGACAUUGGCUUUGUGUGAA); PMID 33569426
- PAK1 (p21 (RAC1) activated kinase 1): Luciferase reporter assay, Western blot; PMID 18716028
- PAK2 (p21 (RAC1) activated kinase 2): Luciferase reporter assay, qRT-PCR (site AAUCAGUUUUUUGAUAGUGUGAA); PMID 34668101
- PTEN (phosphatase and tensin homolog): Luciferase reporter assay, qRT-PCR, Western blot (site 5'AGGCAGUGUAAGGUUAGCUGA3'); PMID 25998046
- SOD1 (superoxide dismutase 1): Luciferase reporter assay, Western blot; PMID 18716028
- SOD2 (superoxide dismutase 2): Luciferase reporter assay, Western blot; PMID 18716028
- TIMP1 (TIMP metallopeptidase inhibitor 1): Luciferase reporter assay, qRT-PCR, Western blot (site 5'CGGCAGUGUCUUAGCUGGUUG3'); PMID 25998046
- TP53 (tumor protein p53): Luciferase reporter assay, qRT-PCR, Western blot (site 5'CGGCAGUGUAUUGUUAGCUGG3'); PMID 25998046
- VEGFA (vascular endothelial growth factor A): Luciferase reporter assay, Western blotting, qRT-PCR (site AGACCUGGUUGUGUGUGUGUGAG); PMID 33906524

Tested and not found to be a functional target (1):
- PPM1A (protein phosphatase, Mg2+/Mn2+ dependent 1A): Luciferase reporter assay, Western blot; PMID 18716028

Weak evidence from HITS-CLIP, PMID 19536157 (19):
- CYP4F11 (cytochrome P450 family 4 subfamily F member 11)
- HOPX (HOP homeobox)
- IL7R (interleukin 7 receptor)
- KCNK1 (potassium two pore domain channel subfamily K member 1)
- KCTD16 (potassium channel tetramerization domain containing 16)
- KLF2 (KLF transcription factor 2)
- MLXIP (MLX interacting protein)
- NCAN (neurocan)
- NOAZFP (nucleolar atypical zinc finger)
- PKNOX1 (PBX/knotted 1 homeobox 1)
- PTK6 (protein tyrosine kinase 6)
- RDH13 (retinol dehydrogenase 13)
- SLC25A26 (solute carrier family 25 member 26)
- SPECC1 (sperm antigen with calponin homology and coiled-coil domains 1)
- ST6GALNAC5 (ST6 N-acetylgalactosaminide alpha-2,6-sialyltransferase 5)
- TLCD2 (TLC domain containing 2)
- TMED9 (transmembrane p24 trafficking protein 9)
- TRAPPC6B (trafficking protein particle complex subunit 6B)
- TRERF1 (transcriptional regulating factor 1)

Weak evidence from HITS-CLIP, PMID 21572407 (3):
- LILRB1 (leukocyte immunoglobulin like receptor B1)
- PROX1 (prospero homeobox 1)
- RSBN1L (round spermatid basic protein 1 like)

Weak evidence from HITS-CLIP, PMID 23313552 (6):
AIFM2 ASH1L CADM3 LYPD3 ZBTB46 ZNF195

Weak evidence from HITS-CLIP, PMID 23824327 (119):
AAK1, ACOT9, ADAMTS4, ADCYAP1R1, ALDH7A1, ANTXR2, APTX, ARPC4, ATP6V1G3, ATP9A, BMP10, C21orf91, C2orf72, CACNA1B, CBX2, CDC50B, CDT1, CENPL, CLCN7, CLN8, CLSTN3, CRB2, CRIM1, CRLF1, CSGALNACT2,
CTTNBP2NL, CYP20A1, DCAF12, DCTN5, DUSP6, EMC10, EML4, ESRP1, ETS1, F11R, FOXF2, FOXJ3, FXYD6, GABARAPL3, GDPGP1, GGPS1, GOLGA7B, GOSR2, GPR78, GPRASP3, GRID1, GSK3B, GSR, HIBADH, HLF,
HRK, HSPA12B, HUNK, IBA57, IGF1R, IGSF9, JAZF1, KCNA4, LAMP2, LDLR, LILRB2, LMX1A, LRIG2, LRP8, MAPKAPK5, MARCHF2, MEAK7, MOB3C, MRRF, MSANTD4, MYORG, NANOS1, NEURL1B, NMRK1, NRG2,
PDE3A, PDK3, PELI2, PKP1, PLA2G7, PLEKHA3, PTBP3, PVRIG, PXDN, RAB3GAP1, RAD54L2, RBM23, RNF41, RORA, RPAP2, RUNX1, SAMD4A, SCN8A, SH3PXD2A, SIGLEC15, SLC30A5, SLC41A2, SLC43A2, SLITRK4, SPAG7,
SPINT3, STOML1, TAL1, TIMM10, TIMM8A, TLCD3A, TMC7, TMEM132B, TNS3, UBE2H, VAPA, ZDHHC22, ZFP14, ZNF280B, ZNF548, ZNF554, ZNF556, ZNF610, ZNF764

Weak evidence from HITS-CLIP, PMID 24374217 (34):
ARMCX3, ATM, BBS4, CLTC, CPEB4, DDX17, DUSP26, ECPAS, EGR1, FBLN7, GBF1, HAPSTR1, IGF2R, MYCBP2, NARS1, NBEA, NR3C1, OSTC, PARM1, PER3, PFKFB2, PKD1, PLEKHA6, PSAP, PTPRS,
REEP4, ROBO1, RTL6, SCOC, SESN1, SETX, VAC14, YWHAG, ZCCHC14

Weak evidence from HITS-CLIP, PMID 24906430 (13):
- ARHGAP12 (Rho GTPase activating protein 12)
- ASAH2 (N-acylsphingosine amidohydrolase 2)
- CADPS (calcium dependent secretion activator)
- CAVIN4 (caveolae associated protein 4)
- CPEB3 (cytoplasmic polyadenylation element binding protein 3)
- FIG4 (FIG4 phosphoinositide 5-phosphatase)
- MGAT4C (MGAT4 family member C)
- NFAM1 (NFAT activating protein with ITAM motif 1)
- NLRP11 (NLR family pyrin domain containing 11)
- PARN (poly(A)-specific ribonuclease)
- PDZD2 (PDZ domain containing 2)
- RNF152 (ring finger protein 152)
- SEPTIN3 (septin 3)

Weak evidence from HITS-CLIP, PMID 27418678 (2):
CCDC69, TSPAN14

Weak evidence from PAR-CLIP, HITS-CLIP, PMID 21572407 (6):
ARF3 EGR3 EPHB3 FAM180B PELP1 SYT5

Weak evidence from PAR-CLIP, PMID 20371350 (7):
- AASDHPPT (aminoadipate-semialdehyde dehydrogenase-phosphopantetheinyl transferase)
- MBNL3 (muscleblind like splicing regulator 3)
- NDUFA12 (NADH:ubiquinone oxidoreductase subunit A12)
- PTMA (prothymosin alpha)
- TEAD1 (TEA domain transcription factor 1)
- TMEM69 (transmembrane protein 69)
- ZNF781 (zinc finger protein 781 (pseudogene))

Weak evidence from PAR-CLIP, PMID 21572407 (13):
- ADORA2B (adenosine A2b receptor)
- TWF1 (twinfilin actin binding protein 1)
- PLS1 (plastin 1)
- CCNK (cyclin K)
- MAT2B (methionine adenosyltransferase 2 non-catalytic beta subunit)
- FRMD3 (FERM domain containing 3)
- MLLT6 (MLLT6, PHD finger containing)
- RALGPS1 (Ral GEF with PH domain and SH3 binding motif 1)
- PITX2 (paired like homeodomain 2)
- TPPP (tubulin polymerization promoting protein)
- EID1 (EP300 interacting inhibitor of differentiation 1)
- UBE2B (ubiquitin conjugating enzyme E2 B)
- CNKSR3 (CNKSR family member 3)

Weak evidence from PAR-CLIP, PMID 22012620 (13):
- ATF3 (activating transcription factor 3)
- BRWD3 (bromodomain and WD repeat domain containing 3)
- CD93 (CD93 molecule)
- CNTF (ciliary neurotrophic factor)
- EDIL3 (EGF like and discoidin domains 3)
- MTFR1L (mitochondrial fission regulator 1 like)
- SNX29 (sorting nexin 29)
- STX7 (syntaxin 7)
- TGIF2LX (TGFB induced factor homeobox 2 like X-linked)
- XPNPEP3 (X-prolyl aminopeptidase 3)
- ZNF134 (zinc finger protein 134)
- ZNF486 (zinc finger protein 486)
- ZYG11B (zyg-11 family member B, cell cycle regulator)

Weak evidence from PAR-CLIP, PMID 23446348 (4):
- INTS2 (integrator complex subunit 2)
- KLHL15 (kelch like family member 15)
- MMAB (metabolism of cobalamin associated B)
- USP51 (ubiquitin specific peptidase 51)

Weak evidence from PAR-CLIP, PMID 23592263 (8):
STARD7, GIGYF1, SRSF1, RHOBTB3, MAP3K9, DDAH1, ARID1A, SMC5

Weak evidence from PAR-CLIP, PMID 23708386 (1):
LYRM4

Weak evidence from PAR-CLIP, PMID 24398324 (2):
- KCTD2 (potassium channel tetramerization domain containing 2)
- NRF1 (nuclear respiratory factor 1)

Weak evidence from PAR-CLIP, PMID 26701625 (4):
ATXN3, RNMT, TJAP1, UHMK1

Weak evidence from PAR-CLIP, PMID 27292025 (2):
- CLNK (cytokine dependent hematopoietic cell linker)
- LRRC32 (leucine rich repeat containing 32)

Weak evidence from miR PCR array system, , PMID 26286600 (1):
CD34
